2-nonenal
Rattus norvegicus, Comparative Toxicogenomics Database, MeSH C013166

Interactions in context:
- [AKR1B8 protein co-treated with NADP] affects the reduction of 2-nonenal (PMID 18845131)
- [PTGR1 protein co-treated with NADP] affects the reduction of 2-nonenal (PMID 11524419)
